short-chain acyl-CoA dehydrogenase
Rhea reaction RHEA:47196

Enzyme classification: EC 1.3.8.1, short-chain acyl-CoA dehydrogenase
Equation: a short-chain 2,3-saturated fatty acyl-CoA + oxidized [electron-transfer flavoprotein] + H(+) = a short-chain (2E)-enoyl-CoA + reduced [electron-transfer flavoprotein]
Participants:
- a short-chain 2,3-saturated fatty acyl-CoA [short-chain 3-substituted propanoyl-CoA(4−)]: CHEBI:87487; formula C24H35N7O17P3SR, charge -4; SMILES *CCC(=O)SCCNC(=O)CCNC(=O)[C@H](O)C(C)(C)COP(=O)([O-])OP(=O)([O-])OC[C@H]1O[C@@H](n2cnc3c(N)ncnc32)[C@H](O)[C@@H]1OP(=O)([O-])[O-]
- oxidized [electron-transfer flavoprotein]: GENERIC:10685; reactive part FAD (CHEBI:57692)
- H(+) [hydron]: CHEBI:15378; formula H, charge 1; SMILES [H+]
- a short-chain (2E)-enoyl-CoA [short-chain 2,3-trans-enoyl CoA(4−)]: CHEBI:87488; formula C24H33N7O17P3SR, charge -4; SMILES */C=C/C(=O)SCCNC(=O)CCNC(=O)[C@H](O)C(C)(C)COP(=O)([O-])OP(=O)([O-])OC[C@H]1O[C@@H](n2cnc3c(N)ncnc32)[C@H](O)[C@@H]1OP(=O)([O-])[O-]
- reduced [electron-transfer flavoprotein]: GENERIC:10686; reactive part FADH2 (CHEBI:58307)
Reaction SMILES (left to right): *CCC(=O)SCCNC(=O)CCNC(=O)[C@H](O)C(C)(C)COP(=O)([O-])OP(=O)([O-])OC[C@H]1O[C@@H](N2C=NC3=C2N=CN=C3N)[C@H](O)[C@@H]1OP(=O)([O-])[O-].CC1=CC2=C(C=C1C)N(C[C@H](O)[C@H](O)[C@H](O)COP(=O)([O-])OP(=O)([O-])OC[C@H]1O[C@@H](N3C=NC4=C3N=CN=C4N)[C@H](O)[C@@H]1O)C1=NC(=O)[N-]C(=O)C1=N2.[H+]>>*/C=C/C(=O)SCCNC(=O)CCNC(=O)[C@H](O)C(C)(C)COP(=O)([O-])OP(=O)([O-])OC[C@H]1O[C@@H](N2C=NC3=C2N=CN=C3N)[C@H](O)[C@@H]1OP(=O)([O-])[O-].CC1=CC2=C(C=C1C)N(C[C@H](O)[C@H](O)[C@H](O)COP(=O)([O-])OP(=O)([O-])OC[C@H]1O[C@@H](N3C=NC4=C3N=CN=C4N)[C@H](O)[C@@H]1O)C1=C(N2)C(=O)NC(=O)N1
Status: approved, chemically balanced.
Gene Ontology function: GO:0016937 short-chain fatty acyl-CoA dehydrogenase activity
Cross-references: MetaCyc RXN-13449; KEGG R01178
Specific form of: a 2,3-saturated acyl-CoA + oxidized [electron-transfer flavoprotein] + H(+) = a (2E)-enoyl-CoA + reduced [electron-transfer flavoprotein] (RHEA:44704)
General form of 6 reaction(s):
- 3-methylbutanoyl-CoA + oxidized [electron-transfer flavoprotein] + H(+) = 3-methylbut-2-enoyl-CoA + reduced [electron-transfer flavoprotein] (RHEA:12276)
- butanoyl-CoA + oxidized [electron-transfer flavoprotein] + H(+) = (2E)-butenoyl-CoA + reduced [electron-transfer flavoprotein] (RHEA:24004)
- propanoyl-CoA + oxidized [electron-transfer flavoprotein] + H(+) = acryloyl-CoA + reduced [electron-transfer flavoprotein] (RHEA:31287)
- pentanoyl-CoA + oxidized [electron-transfer flavoprotein] + H(+) = (2E)-pentenoyl-CoA + reduced [electron-transfer flavoprotein] (RHEA:43456)
- 2-methylbutanoyl-CoA + oxidized [electron-transfer flavoprotein] + H(+) = (2E)-2-methylbut-2-enoyl-CoA + reduced [electron-transfer flavoprotein] (RHEA:43780)
- 2-methylpropanoyl-CoA + oxidized [electron-transfer flavoprotein] + H(+) = 2-methylpropenoyl-CoA + reduced [electron-transfer flavoprotein] (RHEA:44180)

Enzymes curated in Swiss-Prot (22 proteins, 11 organisms):
- Bos taurus (Bovine): IVD, Isovaleryl-CoA dehydrogenase, mitochondrial (Q3SZI8; physiological direction left-to-right; by similarity); ACADS, Short-chain specific acyl-CoA dehydrogenase, mitochondrial (Q3ZBF6; physiological direction left-to-right; experimental; PMID:6712627); ACADSB, Short/branched chain specific acyl-CoA dehydrogenase, mitochondrial (Q5EAD4; physiological direction left-to-right; by similarity)
- Clostridium acetobutylicum (strain ATCC 824 / DSM 792 / JCM 1419 / IAM 19013 / LMG 5710 / NBRC 13948 / NRRL B-527 / VKM B-1787 / 2291 / W): bcd, Acyl-CoA dehydrogenase, short-chain specific (P52042; experimental; PMID:8655474)
- Homo sapiens (Human): ACADS, Short-chain specific acyl-CoA dehydrogenase, mitochondrial (P16219; physiological direction left-to-right; experimental; PMID:21237683, PMID:11134486); IVD, Isovaleryl-CoA dehydrogenase, mitochondrial (P26440; physiological direction left-to-right; experimental; PMID:7640268); ACADSB, Short/branched chain specific acyl-CoA dehydrogenase, mitochondrial (P45954; physiological direction left-to-right; experimental; PMID:12855692, PMID:21237683, PMID:7698750)
- Mycobacterium tuberculosis (strain ATCC 25618 / H37Rv): fadE5, Broad-specificity linear acyl-CoA dehydrogenase FadE5 (O53666; experimental; PMID:32601219)
- Mycolicibacterium smegmatis (strain ATCC 700084 / mc(2)155) (Mycobacterium smegmatis): fadE5, Broad-specificity linear acyl-CoA dehydrogenase FadE5 (Q3L887; experimental; PMID:32601219)
- Rattus norvegicus (Rat): Ivd, Isovaleryl-CoA dehydrogenase, mitochondrial (P12007; physiological direction left-to-right; by similarity); Acads, Short-chain specific acyl-CoA dehydrogenase, mitochondrial (P15651; experimental; PMID:3968063); Acadsb, Short/branched chain specific acyl-CoA dehydrogenase, mitochondrial (P70584; physiological direction left-to-right; experimental; PMID:12855692, PMID:6874697, PMID:8660691)
- Syntrophomonas wolfei subsp. wolfei (strain DSM 2245B / Goettingen): Swol_2052, Butyryl-CoA dehydrogenase Swol_2052 (Q0AVA8; experimental; PMID:19648244); Swol_1933, Butyryl-CoA dehydrogenase Swol_1933 (Q0AVM4; experimental; PMID:19648244)
- Megasphaera elsdenii: Acyl-CoA dehydrogenase, short-chain specific (Q06319; by similarity)
- Mus musculus (Mouse): Acads, Short-chain specific acyl-CoA dehydrogenase, mitochondrial (Q07417; physiological direction left-to-right; by similarity); Acadsb, Short/branched chain specific acyl-CoA dehydrogenase, mitochondrial (Q9DBL1; physiological direction left-to-right; by similarity); Ivd, Isovaleryl-CoA dehydrogenase, mitochondrial (Q9JHI5; physiological direction left-to-right; by similarity)
- Pongo abelii (Sumatran orangutan) (Pongo pygmaeus abelii): ACADS, Short-chain specific acyl-CoA dehydrogenase, mitochondrial (Q5RAS0; physiological direction left-to-right; by similarity); IVD, Isovaleryl-CoA dehydrogenase, mitochondrial (Q5RBD5; physiological direction left-to-right; by similarity); ACADSB, Short/branched chain specific acyl-CoA dehydrogenase, mitochondrial (Q5RF40; physiological direction left-to-right; by similarity)
- Sus scrofa (Pig): ACADS, Short-chain specific acyl-CoA dehydrogenase, mitochondrial (P79273; physiological direction left-to-right; by similarity)

Literature: PMID:7601336, PMID:13130521, PMID:13130522, PMID:16024185, PMID:6712627
